TNFSF13
Organism: Homo sapiens
Identifier: O75888
Protein name: Tumor necrosis factor ligand superfamily member 13

Regulation collected from pathway and interaction resources:
- Signalling regulators without a cited paper, each activates TNFSF13: TLR1 [Wang]
- CREB1 (Cyclic AMP-responsive element-binding protein 1) induces transcription of TNFSF13 [ExTRI, NTNU.Curated; PMID 21784102]
- FOXP3 (Forkhead box protein P3) regulates transcription of TNFSF13 [HTRIdb; PMID 20554955]
- SMAD3 (SMAD family member 3) induces transcription of TNFSF13 [ExTRI, NTNU.Curated; PMID 21784102]
- hsa-miR-145 targets the mRNA of TNFSF13 [miRTarBase; PMID 25612651]
- Binding partners, no direction known: TNFSF13B [HPRD, InnateDB; PMID 12370363]

Intercellular roles and location: adhesion, cell adhesion, cell surface, cell surface ligand, ecm, extracellular, intracellular, ligand, plasma membrane, secreted, transmembrane, transmembrane predicted